CMP-3-deoxy-D-manno-octulosonate biosynthesis in Burkholderia pseudomallei (strain K96243)

Class: Nucleotide-sugar biosynthesis

Sub-pathway: CMP-3-deoxy-D-manno-octulosonate from 3-deoxy-D-manno-octulosonate and CTP
Step 1 of 1: 3-deoxy-manno-octulosonate cytidylyltransferase, gene kdsB (BPSL0876), UniProt Q63WL5, EC 2.7.7.38
  3-deoxy-alpha-D-manno-oct-2-ulosonate + CTP = CMP-3-deoxy-beta-D-manno-octulosonate + diphosphate [RHEA:23448]
  Location: Cytoplasm
  Evidence for the pathway: by sequence model
